Pathway: ergosterol biosynthesis
Organism: Aspergillus fumigatus (strain ATCC MYA-4609 / CBS 101355 / FGSC A1100 / Af293) (Neosartorya fumigata) (part 1 of 2)

Class: Steroid metabolism

Member: Sterol 14-alpha demethylase cyp51A, gene cyp51A, UniProt Q4WNT5, EC 1.14.14.154
  a 14alpha-methyl steroid + 3 reduced [NADPH--hemoprotein reductase] + 3 O2 => a Delta(14) steroid + formate + 3 oxidized [NADPH--hemoprotein reductase] + 4 H2O + 4 H(+) [RHEA:54028] PMID:18191972, PMID:26459890, PMID:29439966, PMID:9184358
  a 14alpha-methyl steroid + reduced [NADPH--hemoprotein reductase] + O2 => a 14alpha-hydroxymethyl steroid + oxidized [NADPH--hemoprotein reductase] + H2O + H(+) [RHEA:68060]
  a 14alpha-hydroxymethyl steroid + reduced [NADPH--hemoprotein reductase] + O2 => a 14alpha-formyl steroid + oxidized [NADPH--hemoprotein reductase] + 2 H2O + H(+) [RHEA:68064]
  a 14alpha-formyl steroid + reduced [NADPH--hemoprotein reductase] + O2 => a Delta(14) steroid + formate + oxidized [NADPH--hemoprotein reductase] + H2O + 2 H(+) [RHEA:68068]
  lanosterol + 3 reduced [NADPH--hemoprotein reductase] + 3 O2 => 4,4-dimethyl-5alpha-cholesta-8,14,24-trien-3beta-ol + formate + 3 oxidized [NADPH--hemoprotein reductase] + 4 H2O + 4 H(+) [RHEA:25286] PMID:18191972, PMID:26459890, PMID:29439966
  lanosterol + reduced [NADPH--hemoprotein reductase] + O2 => 32-hydroxylanosterol + oxidized [NADPH--hemoprotein reductase] + H2O + H(+) [RHEA:75103]
  32-hydroxylanosterol + reduced [NADPH--hemoprotein reductase] + O2 => 32-oxolanosterol + oxidized [NADPH--hemoprotein reductase] + 2 H2O + H(+) [RHEA:75107]
  32-oxolanosterol + reduced [NADPH--hemoprotein reductase] + O2 => 4,4-dimethyl-5alpha-cholesta-8,14,24-trien-3beta-ol + formate + oxidized [NADPH--hemoprotein reductase] + H2O + 2 H(+) [RHEA:75111]
  eburicol + 3 reduced [NADPH--hemoprotein reductase] + 3 O2 => 14-demethyleburicol + formate + 3 oxidized [NADPH--hemoprotein reductase] + 4 H2O + 4 H(+) [RHEA:75439] PMID:18191972, PMID:26459890, PMID:29439966
  eburicol + reduced [NADPH--hemoprotein reductase] + O2 => 32-hydroxyeburicol + oxidized [NADPH--hemoprotein reductase] + H2O + H(+) [RHEA:75427]
  32-hydroxyeburicol + reduced [NADPH--hemoprotein reductase] + O2 => 32-oxoeburicol + oxidized [NADPH--hemoprotein reductase] + 2 H2O + H(+) [RHEA:75431]
  32-oxoeburicol + reduced [NADPH--hemoprotein reductase] + O2 => 14-demethyleburicol + formate + oxidized [NADPH--hemoprotein reductase] + H2O + 2 H(+) [RHEA:75435]
  Cofactors: heme
  Regulation: The sterol 14-alpha demethylase activity is inhibited by azole compounds (PubMed:15142553, PubMed:15855543, PubMed:26459890, PubMed:9184358). Activity is inhibited by the novel and long-acting fungicidal azole, PC1244 (PubMed:29439966).
  Location: Endoplasmic reticulum membrane; Single-pass membrane protein
  Function: Sterol 14alpha-demethylase, encoded by cyp51A and cyp51B, that plays a critical role in the third module of ergosterol biosynthesis pathway, being ergosterol the major sterol component in fungal membranes that participates in a variety of functions (PubMed:15215142, PubMed:18191972, PubMed:26459890, PubMed:29439966, PubMed:9184358). The third module or late pathway involves the ergosterol synthesis itself through consecutive reactions that mainly occur in the endoplasmic reticulum (ER) membrane (By similarity). In filamentous fungi, during the initial step of this module, lanosterol (lanosta-8,24-dien-3beta-ol) can be metabolized to eburicol (PubMed:18191972, PubMed:26459890, PubMed:29439966). Sterol 14alpha-demethylase catalyzes the three-step oxidative removal of the 14alpha-methyl group (C-32) of both these sterols in the form of formate, and converts eburicol and lanosterol to 14-demethyleburicol (4,4,24-trimethylergosta-8,14,24(28)-trienol) and 4,4-dimethyl-5alpha-cholesta-8,14,24-trien-3beta-ol, respectively, which are further metabolized by other enzymes in the pathway to ergosterol (PubMed:18191972, PubMed:26459890, PubMed:29439966). Can also use substrates not intrinsic to fungi, such as 24,25-dihydrolanosterol (DHL), producing 4,4'-dimethyl-8,14-cholestadien-3-beta-ol, but at lower rates than the endogenous substrates (By similarity).
  Function: As a target of azole drugs, plays a crucial role in azole susceptibility.
  Evidence for the pathway: experimental (PMID:18191972, PMID:9184358)
Member: Sterol 14-alpha demethylase cyp51B, gene cyp51B, UniProt E9QY26, EC 1.14.14.154
  a 14alpha-methyl steroid + 3 reduced [NADPH--hemoprotein reductase] + 3 O2 => a Delta(14) steroid + formate + 3 oxidized [NADPH--hemoprotein reductase] + 4 H2O + 4 H(+) [RHEA:54028] PMID:18191972, PMID:26269599, PMID:26459890, PMID:28461309, PMID:29439966
  a 14alpha-methyl steroid + reduced [NADPH--hemoprotein reductase] + O2 => a 14alpha-hydroxymethyl steroid + oxidized [NADPH--hemoprotein reductase] + H2O + H(+) [RHEA:68060] PMID:26269599
  a 14alpha-hydroxymethyl steroid + reduced [NADPH--hemoprotein reductase] + O2 => a 14alpha-formyl steroid + oxidized [NADPH--hemoprotein reductase] + 2 H2O + H(+) [RHEA:68064] PMID:26269599
  a 14alpha-formyl steroid + reduced [NADPH--hemoprotein reductase] + O2 => a Delta(14) steroid + formate + oxidized [NADPH--hemoprotein reductase] + H2O + 2 H(+) [RHEA:68068] PMID:26269599
  lanosterol + 3 reduced [NADPH--hemoprotein reductase] + 3 O2 => 4,4-dimethyl-5alpha-cholesta-8,14,24-trien-3beta-ol + formate + 3 oxidized [NADPH--hemoprotein reductase] + 4 H2O + 4 H(+) [RHEA:25286] PMID:18191972, PMID:26269599, PMID:26459890, PMID:29439966
  lanosterol + reduced [NADPH--hemoprotein reductase] + O2 => 32-hydroxylanosterol + oxidized [NADPH--hemoprotein reductase] + H2O + H(+) [RHEA:75103] PMID:26269599
  32-hydroxylanosterol + reduced [NADPH--hemoprotein reductase] + O2 => 32-oxolanosterol + oxidized [NADPH--hemoprotein reductase] + 2 H2O + H(+) [RHEA:75107] PMID:26269599
  32-oxolanosterol + reduced [NADPH--hemoprotein reductase] + O2 => 4,4-dimethyl-5alpha-cholesta-8,14,24-trien-3beta-ol + formate + oxidized [NADPH--hemoprotein reductase] + H2O + 2 H(+) [RHEA:75111] PMID:26269599
  eburicol + 3 reduced [NADPH--hemoprotein reductase] + 3 O2 => 14-demethyleburicol + formate + 3 oxidized [NADPH--hemoprotein reductase] + 4 H2O + 4 H(+) [RHEA:75439] PMID:26269599, PMID:26459890, PMID:29439966
  eburicol + reduced [NADPH--hemoprotein reductase] + O2 => 32-hydroxyeburicol + oxidized [NADPH--hemoprotein reductase] + H2O + H(+) [RHEA:75427] PMID:26269599
  32-hydroxyeburicol + reduced [NADPH--hemoprotein reductase] + O2 => 32-oxoeburicol + oxidized [NADPH--hemoprotein reductase] + 2 H2O + H(+) [RHEA:75431] PMID:26269599
  32-oxoeburicol + reduced [NADPH--hemoprotein reductase] + O2 => 14-demethyleburicol + formate + oxidized [NADPH--hemoprotein reductase] + H2O + 2 H(+) [RHEA:75435] PMID:26269599
  Cofactors: heme
  Regulation: The activity is completely inhibited by miconazole and reduced by voriconazole (6% substrate conversion), posaconazole (10%), itraconazole (16%), (R)-N-(1-(2,4-dichlorophenyl)-2-(1H-imidazol-1-yl)ethyl)-4-(5-phenyl-1,3,4-oxadiazol-2-yl)benzamide (VNI) (20%), and (R)-N-(1-(3,4'-difluorobiphenyl-4-yl)-2-(1H-imidazol-1-yl)ethyl)-4-(5-phenyl-1,3,4-oxadiazol-2-yl)benzamide (VFV) (31%). The weakest inhibitory effect is observed with fluconazole (PubMed:26269599, PubMed:26459890, PubMed:28461309). Activity is also inhibited by ketoconazole, as well as by the azole-based drug candidates VT-1161 and VT-1598 (PubMed:28461309). Activity is inhibited by the novel and long-acting fungicidal azole PC1244 (PubMed:29439966).
  Location: Endoplasmic reticulum membrane; Single-pass membrane protein
  Function: Sterol 14alpha-demethylase, encoded by cyp51A and cyp51B, that plays a critical role in the third module of ergosterol biosynthesis pathway, being ergosterol the major sterol component in fungal membranes that participates in a variety of functions (PubMed:18191972, PubMed:26269599, PubMed:26459890, PubMed:29439966, PubMed:9184358). The third module or late pathway involves the ergosterol synthesis itself through consecutive reactions that mainly occur in the endoplasmic reticulum (ER) membrane (By similarity). In filamentous fungi, during the initial step of this module, lanosterol (lanosta-8,24-dien-3beta-ol) can be metabolized to eburicol (PubMed:18191972, PubMed:26459890, PubMed:29439966). Sterol 14alpha-demethylase catalyzes the three-step oxidative removal of the 14alpha-methyl group (C-32) of both these sterols in the form of formate, and converts eburicol and lanosterol to 14-demethyleburicol (4,4,24-trimethylergosta-8,14,24(28)-trienol) and 4,4-dimethyl-5alpha-cholesta-8,14,24-trien-3beta-ol, respectively, which are further metabolized by other enzymes in the pathway to ergosterol (PubMed:18191972, PubMed:26269599, PubMed:26459890, PubMed:28461309, PubMed:29439966). Can also use substrates not intrinsic to fungi, such as 24,25-dihydrolanosterol (DHL), producing 4,4'-dimethyl-8,14-cholestadien-3-beta-ol, but at lower rates than the endogenous substrates (By similarity).
  Function: As a target of azole drugs, plays a crucial role in azole susceptibility.
  Evidence for the pathway: experimental (PMID:18191972, PMID:26269599, PMID:28461309)
Member: Squalene epoxidase erg1, gene erg1, UniProt E9R5G2, EC 1.14.14.17
  squalene + reduced [NADPH--hemoprotein reductase] + O2 = (S)-2,3-epoxysqualene + oxidized [NADPH--hemoprotein reductase] + H2O + H(+) [RHEA:25282]
  Cofactors: FAD
  Location: Endoplasmic reticulum membrane; Multi-pass membrane protein. Microsome membrane; Multi-pass membrane protein
  Evidence for the pathway: by similarity
Member: C-8 sterol isomerase erg2, gene erg2, UniProt Q4WJU9, EC 5.-.-.-
  fecosterol => episterol [RHEA:33435]
  Location: Endoplasmic reticulum membrane; Single-pass membrane protein
  Function: C-8 sterol isomerase; part of the third module of ergosterol biosynthesis pathway that includes the late steps of the pathway (Probable) (PubMed:16110826). Erg2 catalyzes the reaction which results in unsaturation at C-7 in the B ring of sterols and thus converts fecosterol to episterol (By similarity). The third module or late pathway involves the ergosterol synthesis itself through consecutive reactions that mainly occur in the endoplasmic reticulum (ER) membrane. Firstly, the squalene synthase erg9 catalyzes the condensation of 2 farnesyl pyrophosphate moieties to form squalene, which is the precursor of all steroids. Squalene synthase is crucial for balancing the incorporation of farnesyl diphosphate (FPP) into sterol and nonsterol isoprene synthesis. Secondly, squalene is converted into lanosterol by the consecutive action of the squalene epoxidase erg1 and the lanosterol synthase erg7. Then, the delta(24)-sterol C-methyltransferase erg6 methylates lanosterol at C-24 to produce eburicol. Eburicol is the substrate of the sterol 14-alpha demethylase encoded by cyp51A and cyp51B, to yield 4,4,24-trimethyl ergosta-8,14,24(28)-trienol. The C-14 reductase erg24 then reduces the C14=C15 double bond which leads to 4,4-dimethylfecosterol. A sequence of further demethylations at C-4, involving the C-4 demethylation complex containing the C-4 methylsterol oxidases erg25A or erg25B, the sterol-4-alpha-carboxylate 3-dehydrogenase erg26 and the 3-keto-steroid reductase erg27, leads to the production of fecosterol via 4-methylfecosterol. The C-8 sterol isomerase erg2 then catalyzes the reaction which results in unsaturation at C-7 in the B ring of sterols and thus converts fecosterol to episterol. The sterol-C5-desaturase erg3B then catalyzes the introduction of a C-5 double bond in the B ring to produce 5-dehydroepisterol. The 2 other sterol-C5-desaturases, erg3A and erg3C, seem to be less important in ergosterol biosynthesis. The C-22 sterol desaturase erg5 further converts 5-dehydroepisterol into ergosta-5,7,22,24(28)-tetraen-3beta-ol by forming the C-22(23) double bond in the sterol side chain. Finally, ergosta-5,7,22,24(28)-tetraen-3beta-ol is substrate of the C-24(28) sterol reductases erg4A and erg4B to produce ergosterol. Possible alternative sterol biosynthetic pathways might exist from fecosterol to ergosterol, depending on the activities of the erg3 isoforms (Probable) (PubMed:16110826, PubMed:18191972).
  Evidence for the pathway: curator inference (PMID:16110826)
Member: Delta(14)-sterol reductase erg24A, gene erg24A, UniProt Q4WKA5, EC 1.3.1.-
  Location: Endoplasmic reticulum membrane; Multi-pass membrane protein
  Function: Delta(14)-sterol reductase; part of the third module of ergosterol biosynthesis pathway that includes the late steps of the pathway (PubMed:33475797). Catalyzes the reduction of the C14=C15 double bond within 4,4,24-trimethyl ergosta-8,14,24(28)-trienolto produce 4,4-dimethylfecosterol (PubMed:33475797). The third module or late pathway involves the ergosterol synthesis itself through consecutive reactions that mainly occur in the endoplasmic reticulum (ER) membrane. Firstly, the squalene synthase erg9 catalyzes the condensation of 2 farnesyl pyrophosphate moieties to form squalene, which is the precursor of all steroids. Squalene synthase is crucial for balancing the incorporation of farnesyl diphosphate (FPP) into sterol and nonsterol isoprene synthesis. Secondly, squalene is converted into lanosterol by the consecutive action of the squalene epoxidase erg1 and the lanosterol synthase erg7. Then, the delta(24)-sterol C-methyltransferase erg6 methylates lanosterol at C-24 to produce eburicol. Eburicol is the substrate of the sterol 14-alpha demethylase encoded by cyp51A and cyp51B, to yield 4,4,24-trimethyl ergosta-8,14,24(28)-trienol. The C-14 reductase erg24 then reduces the C14=C15 double bond which leads to 4,4-dimethylfecosterol. A sequence of further demethylations at C-4, involving the C-4 demethylation complex containing the C-4 methylsterol oxidases erg25A or erg25B, the sterol-4-alpha-carboxylate 3-dehydrogenase erg26 and the 3-keto-steroid reductase erg27, leads to the production of fecosterol via 4-methylfecosterol. The C-8 sterol isomerase erg2 then catalyzes the reaction which results in unsaturation at C-7 in the B ring of sterols and thus converts fecosterol to episterol. The sterol-C5-desaturase erg3B then catalyzes the introduction of a C-5 double bond in the B ring to produce 5-dehydroepisterol. The 2 other sterol-C5-desaturases, erg3A and erg3C, seem to be less important in ergosterol biosynthesis. The C-22 sterol desaturase erg5 further converts 5-dehydroepisterol into ergosta-5,7,22,24(28)-tetraen-3beta-ol by forming the C-22(23) double bond in the sterol side chain. Finally, ergosta-5,7,22,24(28)-tetraen-3beta-ol is substrate of the C-24(28) sterol reductases erg4A and erg4B to produce ergosterol. Possible alternative sterol biosynthetic pathways might exist from fecosterol to ergosterol, depending on the activities of the erg3 isoforms (Probable) (PubMed:16110826, PubMed:18191972).
  Evidence for the pathway: curator inference (PMID:16110826)
Member: Delta(14)-sterol reductase erg24B, gene erg24B, UniProt Q4WJJ9, EC 1.3.1.-
  Location: Endoplasmic reticulum membrane; Multi-pass membrane protein
  Function: Delta(14)-sterol reductase; part of the third module of ergosterol biosynthesis pathway that includes the late steps of the pathway (PubMed:33475797). Catalyzes the reduction of the C14=C15 double bond within 4,4,24-trimethyl ergosta-8,14,24(28)-trienolto produce 4,4-dimethylfecosterol (PubMed:33475797). The third module or late pathway involves the ergosterol synthesis itself through consecutive reactions that mainly occur in the endoplasmic reticulum (ER) membrane. Firstly, the squalene synthase erg9 catalyzes the condensation of 2 farnesyl pyrophosphate moieties to form squalene, which is the precursor of all steroids. Squalene synthase is crucial for balancing the incorporation of farnesyl diphosphate (FPP) into sterol and nonsterol isoprene synthesis. Secondly, squalene is converted into lanosterol by the consecutive action of the squalene epoxidase erg1 and the lanosterol synthase erg7. Then, the delta(24)-sterol C-methyltransferase erg6 methylates lanosterol at C-24 to produce eburicol. Eburicol is the substrate of the sterol 14-alpha demethylase encoded by cyp51A and cyp51B, to yield 4,4,24-trimethyl ergosta-8,14,24(28)-trienol. The C-14 reductase erg24 then reduces the C14=C15 double bond which leads to 4,4-dimethylfecosterol. A sequence of further demethylations at C-4, involving the C-4 demethylation complex containing the C-4 methylsterol oxidases erg25A or erg25B, the sterol-4-alpha-carboxylate 3-dehydrogenase erg26 and the 3-keto-steroid reductase erg27, leads to the production of fecosterol via 4-methylfecosterol. The C-8 sterol isomerase erg2 then catalyzes the reaction which results in unsaturation at C-7 in the B ring of sterols and thus converts fecosterol to episterol. The sterol-C5-desaturase erg3B then catalyzes the introduction of a C-5 double bond in the B ring to produce 5-dehydroepisterol. The 2 other sterol-C5-desaturases, erg3A and erg3C, seem to be less important in ergosterol biosynthesis. The C-22 sterol desaturase erg5 further converts 5-dehydroepisterol into ergosta-5,7,22,24(28)-tetraen-3beta-ol by forming the C-22(23) double bond in the sterol side chain. Finally, ergosta-5,7,22,24(28)-tetraen-3beta-ol is substrate of the C-24(28) sterol reductases erg4A and erg4B to produce ergosterol. Possible alternative sterol biosynthetic pathways might exist from fecosterol to ergosterol, depending on the activities of the erg3 isoforms (Probable) (PubMed:16110826, PubMed:18191972).
  Evidence for the pathway: curator inference (PMID:16110826)
Member: Methylsterol monooxygenase erg25A, gene erg25A, UniProt Q4WBI8, EC 1.14.18.-
  Cofactors: Fe cation
  Location: Endoplasmic reticulum membrane; Multi-pass membrane protein
  Function: Sterol-C4-methyl oxidase; part of the third module of ergosterol biosynthesis pathway that includes the late steps of the pathway (PubMed:25107308). Erg25A is a catalytic component of the C-4 demethylation complex that catalyzes the conversion of 4,4-dimethylfecosterol into fecosterol via 4-methylfecosterol (PubMed:25107308). The third module or late pathway involves the ergosterol synthesis itself through consecutive reactions that mainly occur in the endoplasmic reticulum (ER) membrane. Firstly, the squalene synthase erg9 catalyzes the condensation of 2 farnesyl pyrophosphate moieties to form squalene, which is the precursor of all steroids. Squalene synthase is crucial for balancing the incorporation of farnesyl diphosphate (FPP) into sterol and nonsterol isoprene synthesis. Secondly, squalene is converted into lanosterol by the consecutive action of the squalene epoxidase erg1 and the lanosterol synthase erg7. Then, the delta(24)-sterol C-methyltransferase erg6 methylates lanosterol at C-24 to produce eburicol. Eburicol is the substrate of the sterol 14-alpha demethylase encoded by cyp51A and cyp51B, to yield 4,4,24-trimethyl ergosta-8,14,24(28)-trienol. The C-14 reductase erg24 then reduces the C14=C15 double bond which leads to 4,4-dimethylfecosterol. A sequence of further demethylations at C-4, involving the C-4 demethylation complex containing the C-4 methylsterol oxidases erg25A or erg25B, the sterol-4-alpha-carboxylate 3-dehydrogenase erg26 and the 3-keto-steroid reductase erg27, leads to the production of fecosterol via 4-methylfecosterol. The C-8 sterol isomerase erg2 then catalyzes the reaction which results in unsaturation at C-7 in the B ring of sterols and thus converts fecosterol to episterol. The sterol-C5-desaturase erg3B then catalyzes the introduction of a C-5 double bond in the B ring to produce 5-dehydroepisterol. The 2 other sterol-C5-desaturases, erg3A and erg3C, seem to be less important in ergosterol biosynthesis. The C-22 sterol desaturase erg5 further converts 5-dehydroepisterol into ergosta-5,7,22,24(28)-tetraen-3beta-ol by forming the C-22(23) double bond in the sterol side chain. Finally, ergosta-5,7,22,24(28)-tetraen-3beta-ol is substrate of the C-24(28) sterol reductases erg4A and erg4B to produce ergosterol. Possible alternative sterol biosynthetic pathways might exist from fecosterol to ergosterol, depending on the activities of the erg3 isoforms (Probable) (PubMed:16110826, PubMed:18191972).
  Evidence for the pathway: experimental (PMID:25107308)
Member: Methylsterol monooxygenase erg25B, gene erg25B, UniProt Q4W9I3, EC 1.14.18.-
  Cofactors: Fe cation
  Location: Endoplasmic reticulum membrane; Multi-pass membrane protein
  Function: Sterol-C4-methyl oxidase; part of the third module of ergosterol biosynthesis pathway that includes the late steps of the pathway (PubMed:25107308). Erg25B is a catalytic component of the C-4 demethylation complex that catalyzes the conversion of 4,4-dimethylfecosterol into fecosterol via 4-methylfecosterol (PubMed:25107308). The third module or late pathway involves the ergosterol synthesis itself through consecutive reactions that mainly occur in the endoplasmic reticulum (ER) membrane. Firstly, the squalene synthase erg9 catalyzes the condensation of 2 farnesyl pyrophosphate moieties to form squalene, which is the precursor of all steroids. Squalene synthase is crucial for balancing the incorporation of farnesyl diphosphate (FPP) into sterol and nonsterol isoprene synthesis. Secondly, squalene is converted into lanosterol by the consecutive action of the squalene epoxidase erg1 and the lanosterol synthase erg7. Then, the delta(24)-sterol C-methyltransferase erg6 methylates lanosterol at C-24 to produce eburicol. Eburicol is the substrate of the sterol 14-alpha demethylase encoded by cyp51A and cyp51B, to yield 4,4,24-trimethyl ergosta-8,14,24(28)-trienol. The C-14 reductase erg24 then reduces the C14=C15 double bond which leads to 4,4-dimethylfecosterol. A sequence of further demethylations at C-4, involving the C-4 demethylation complex containing the C-4 methylsterol oxidases erg25A or erg25B, the sterol-4-alpha-carboxylate 3-dehydrogenase erg26 and the 3-keto-steroid reductase erg27, leads to the production of fecosterol via 4-methylfecosterol. The C-8 sterol isomerase erg2 then catalyzes the reaction which results in unsaturation at C-7 in the B ring of sterols and thus converts fecosterol to episterol. The sterol-C5-desaturase erg3B then catalyzes the introduction of a C-5 double bond in the B ring to produce 5-dehydroepisterol. The 2 other sterol-C5-desaturases, erg3A and erg3C, seem to be less important in ergosterol biosynthesis. The C-22 sterol desaturase erg5 further converts 5-dehydroepisterol into ergosta-5,7,22,24(28)-tetraen-3beta-ol by forming the C-22(23) double bond in the sterol side chain. Finally, ergosta-5,7,22,24(28)-tetraen-3beta-ol is substrate of the C-24(28) sterol reductases erg4A and erg4B to produce ergosterol. Possible alternative sterol biosynthetic pathways might exist from fecosterol to ergosterol, depending on the activities of the erg3 isoforms (Probable) (PubMed:16110826, PubMed:18191972).
  Evidence for the pathway: experimental (PMID:25107308)
